Curated chemical-gene interactions, Comparative Toxicogenomics Database
Organism: Homo sapiens

Interactions in context:
- [diethyl phosphate co-treated with Cotinine co-treated with the compound co-treated with Mercury co-treated with Selenium] results in increased expression of DCX mRNA (PMID 37914285)
- [diethyl phosphate co-treated with Cotinine co-treated with the compound co-treated with Mercury co-treated with Selenium] results in increased expression of MAP2 mRNA (PMID 37914285)
- [diethyl phosphate co-treated with Cotinine co-treated with the compound co-treated with Mercury co-treated with Selenium] results in increased expression of PAX6 mRNA (PMID 37914285)
- [diethyl phosphate co-treated with Cotinine co-treated with the compound co-treated with Mercury co-treated with Selenium] results in increased expression of RBFOX3 mRNA (PMID 37914285)

Effects on cell and tissue processes:
- [Mercury co-treated with Cotinine co-treated with diethyl phosphate co-treated with Selenium co-treated with the compound] affects DNA methylation, in Pluripotent Stem Cells (PMID 26339649)
- [Mercury co-treated with Cotinine co-treated with diethyl phosphate co-treated with Selenium co-treated with the compound] results in decreased heterochromatin formation, in Pluripotent Stem Cells (PMID 26339649)
- [diethyl phosphate co-treated with Cotinine co-treated with the compound co-treated with Mercury co-treated with Selenium] results in increased negative regulation of cell size, in Induced Pluripotent Stem Cells (PMID 37914285)
- [diethyl phosphate co-treated with Cotinine co-treated with the compound co-treated with Mercury co-treated with Selenium] results in increased positive regulation of neuron differentiation, in Induced Pluripotent Stem Cells (PMID 37914285)
- [diethyl phosphate co-treated with Cotinine co-treated with the compound co-treated with Mercury co-treated with Selenium] results in increased regulation of DNA methylation, in Induced Pluripotent Stem Cells (PMID 37914285)

Compound: bis(2,3,3,3-tetrachloropropyl) ether (MeSH C017970)
